Data on one enzyme class from the literature (BRENDA) (part 1 of 13)

Duguet, M.; Lavenot, C.; Harper, F.; Mirambeau, G.; De Recondo, A.M. DNA topoisomerases from rat liver: physiological variations (1983), Nucleic Acids Res., 11, 1059-1075.
Organisms: Cricetulus griseus, Rattus norvegicus
Natural substrates and products: possible involvement in DNA replication [Rattus norvegicus]
Substrates and products: network of DNA rings + ATP + H2O -> monomeric DNA circles + ADP + phosphate (decatenation) [Cricetulus griseus, Rattus norvegicus]; supercoiled DNA + ATP + H2O -> catenated DNA networks + ADP + phosphate (catenation) [Cricetulus griseus, Rattus norvegicus]; supercoiled DNA + ATP + H2O -> relaxed DNA + ADP + phosphate (relaxation) [Cricetulus griseus, Rattus norvegicus]
Localisation: nucleus [Cricetulus griseus, Rattus norvegicus]
Source tissue: liver (activity is considerably increased as a function of regeneration time after partial hepatectomy) [Rattus norvegicus]; ovary cell line (wild type and epipodophyllotoxin-resistant line VpmR-5) [Cricetulus griseus]

Goto, T.; Laipis, P.; Wang, J.C. The purification and characterization of DNA topoisomerases I and II of the yeast Saccharomyces cerevisiae (1984), J. Biol. Chem., 259, 10422-10429.
Organisms: Saccharomyces cerevisiae
Substrates and products: dATP can substitute for ATP; changes the linking number of a closed circular molecule by integers; network of DNA rings + ATP + H2O -> monomeric DNA circles + ADP + phosphate (decatenation); supercoiled DNA + ATP + H2O -> catenated DNA networks + ADP + phosphate (catenation); supercoiled DNA + ATP + H2O -> relaxed DNA + ADP + phosphate (relaxation)
Metals and ions: Ca2+ (absolute requirement for a divalent cation, Mg2+ is the most effective. Mn2+, Ca2+, or Co2+ support the reaction to a lesser extent); Co2+ (absolute requirement for a divalent cation, Mg2+ is the most effective. Mn2+, Ca2+, or Co2+ support the reaction to a lesser extent); Mg2+ (absolute requirement for a divalent cation, Mg2+ is the most effective. Mn2+, Ca2+, or Co2+ support the reaction to a lesser extent); Mn2+ (absolute requirement for a divalent cation, Mg2+ is the most effective. Mn2+, Ca2+, or Co2+ support the reaction to a lesser extent)
Inhibitors (-): Adenylyl imidodiphosphate; adenylyl(beta,gamma-methylene)diphosphate; Berenil; coumermycin; Ethidium bromide; NEM (0.5 mM)
Localisation: mitochondrion (no topoisomerase specific for mitochondria); nucleus
Subunits: dimer (2 * 150000, SDS-PAGE)
Molecular weight: 150000 Da (2 * 150000, SDS-PAGE); 265000 Da (gel filtration, glycerol density gradient centrifugation)

Riou, G.; Douc-Rasy, S.; Kayser, A. Inhibitors of trypanosome topoisomerases (1986), Biochem. Soc. Trans., 14, 496-499.
Organisms: Trypanosoma cruzi, Trypanosoma equiperdum
Substrates and products: network of DNA rings + ATP + H2O -> monomeric DNA circles + ADP + phosphate (decatenation of kDNA networks) [Trypanosoma cruzi, Trypanosoma equiperdum]; network of DNA rings + ATP + H2O -> monomeric DNA circles + ADP + phosphate (decatenation) [Trypanosoma cruzi, Trypanosoma equiperdum]; supercoiled DNA + ATP + H2O -> catenated DNA networks + ADP + phosphate (catenation) [Trypanosoma cruzi, Trypanosoma equiperdum]; supercoiled DNA + ATP + H2O -> relaxed DNA + ADP + phosphate (relaxation) [Trypanosoma cruzi, Trypanosoma equiperdum]
Metals and ions: K+ (required) [Trypanosoma cruzi, Trypanosoma equiperdum]; Mg2+ (required) [Trypanosoma cruzi, Trypanosoma equiperdum]
Inhibitors (-): Clorobiocin [Trypanosoma cruzi, Trypanosoma equiperdum]; coumermycin (coumermycin A2) [Trypanosoma cruzi, Trypanosoma equiperdum]; Hydroxystilbamidine [Trypanosoma cruzi, Trypanosoma equiperdum]; Lampit [Trypanosoma cruzi, Trypanosoma equiperdum]; novobiocin [Trypanosoma cruzi, Trypanosoma equiperdum]; Pefloxacin [Trypanosoma cruzi, Trypanosoma equiperdum]

Gellert, M. DNA topoisomerases (1981), Annu. Rev. Biochem., 50, 879-910.
Organisms: Bacillus subtilis, Bacteria, Escherichia coli, eukaryota, Micrococcus luteus, Pseudomonas aeruginosa, Rattus norvegicus, Tequatrovirus T4, Bos taurus
Natural substrates and products: biological role of topoisomerase II and DNA gyrase [Bacteria, eukaryota]
Substrates and products: DNA-dependent ATPase activity [Tequatrovirus T4]; the linking number of a DNA molecule changes by one to two units for each ATP molecule hydrolyzed [Tequatrovirus T4]; ATP-dependent negative supercoiling of closed circular duplex DNA [Escherichia coli]; when large amounts of enzyme are incubated with circular duplex DNA in absence of ATP, knotted molecules of varying complexity are formed [Tequatrovirus T4]; dATP can substitute for ATP in the supercoiling reaction [Escherichia coli]; network of DNA rings + ATP + H2O -> monomeric DNA circles + ADP + phosphate (decatenation) [Bacteria, eukaryota, Bacillus subtilis, Escherichia coli, Rattus norvegicus, Bos taurus, Pseudomonas aeruginosa, Micrococcus luteus, Tequatrovirus T4]; supercoiled DNA + ATP + H2O -> catenated DNA networks + ADP + phosphate (catenation) [Bacteria, eukaryota, Bacillus subtilis, Escherichia coli, Rattus norvegicus, Bos taurus, Pseudomonas aeruginosa, Micrococcus luteus, Tequatrovirus T4]; supercoiled DNA + ATP + H2O -> relaxed DNA + ADP + phosphate (relaxation) [Bacteria, eukaryota, Bacillus subtilis, Escherichia coli, Rattus norvegicus, Bos taurus, Pseudomonas aeruginosa, Micrococcus luteus, Tequatrovirus T4]; supercoiled DNA + ATP + H2O -> relaxed DNA + ADP + phosphate (relaxation of negatively or positively supercoiled DNA) [eukaryota, Escherichia coli, Bos taurus, Tequatrovirus T4]
Inhibitors (-): (beta,gamma-Imido)adenosine triphosphate (inhibits ATP-driven supercoiling) [eukaryota]; coumermycin (coumermycin A1) [Bacillus subtilis, Escherichia coli, eukaryota, Micrococcus luteus]; Nalidixic acid [Bacillus subtilis, Escherichia coli, eukaryota, Micrococcus luteus]; novobiocin (no inhibition) [Escherichia coli, eukaryota, Rattus norvegicus]; Oxolinic acid [Bacillus subtilis, Escherichia coli, eukaryota, Micrococcus luteus]; Oxolinic acid (little or no inhibition) [Tequatrovirus T4]
Localisation: mitochondrion [Rattus norvegicus]
Source tissue: E. coli, bacteriophage T4-infected [Tequatrovirus T4]; thymus [Bos taurus]
Subunits: tetramer [Bacillus subtilis, Escherichia coli, Pseudomonas aeruginosa]; tetramer (2 * 97000 + 2 * 115000) [Micrococcus luteus]
Molecular weight: 97000 Da (2 * 97000 + 2 * 115000) [Micrococcus luteus]; 115000 Da (2 * 97000 + 2 * 115000) [Micrococcus luteus]

Andersen, A.H.; Bendixen, C.; Westergaard, O. DNA topoisomerases (1996), DNA Replication in eucaryotic cells, Cold Spring Harbor Laboratory Press, , 587-617.
Organisms: Bacteria, eukaryota, Homo sapiens, Mus musculus, Saccharomyces cerevisiae
Reaction and mechanism: ATP-dependent breakage, passage and rejoining of double-stranded DNA (mechanistic studies) [eukaryota]
Natural substrates and products: involvement in RNA polymerase II transcription [eukaryota]
Substrates and products: network of DNA rings + ATP + H2O -> monomeric DNA circles + ADP + phosphate (decatenation) [Bacteria, eukaryota, Mus musculus, Homo sapiens, Saccharomyces cerevisiae]; supercoiled DNA + ATP + H2O -> catenated DNA networks + ADP + phosphate (catenation) [Bacteria, eukaryota, Mus musculus, Homo sapiens, Saccharomyces cerevisiae]; supercoiled DNA + ATP + H2O -> relaxed DNA + ADP + phosphate (relaxation) [Bacteria, eukaryota, Mus musculus, Homo sapiens, Saccharomyces cerevisiae]; supercoiled DNA + ATP + H2O -> relaxed DNA + ADP + phosphate (relaxation of negatively or positively supercoiled DNA) [Bacteria, eukaryota, Saccharomyces cerevisiae]
Inhibitors (-): 2-Nitroimidazoles [eukaryota]; 9-Hydroxy-isoellipticine [eukaryota]; Aclarubicin [eukaryota]; Acridines [eukaryota]; adriamycin [eukaryota]; Epipodophyllotoxins [eukaryota]; genistein [eukaryota]; Merbarone [eukaryota]; Mitoxantrone [eukaryota]; quinolones [eukaryota]; suramin [eukaryota]
Crystal structure: determination of crystal structure of fragments [eukaryota]

Vosberg, H.P. DNA topoisomerases: enzymes that control DNA conformation (1985), Curr. Top. Microbiol. Immunol., 114, 19-102.
Organisms: Bacillus subtilis, Bacteria, Drosophila melanogaster, Escherichia coli, eukaryota, Homo sapiens, Micrococcus luteus, Pseudomonas aeruginosa, Rattus norvegicus, Tequatrovirus T4, Xenopus laevis, Bos taurus
Reaction and mechanism: ATP-dependent breakage, passage and rejoining of double-stranded DNA (processive mode of the reaction can be shifted to a distributive mode under three different conditions: 1. high ionic strength, above 170 mM, 2. high Mg2+ concentration, above 15 mM, 3. pH-values above 10 in glycine buffer) [eukaryota]; ATP-dependent breakage, passage and rejoining of double-stranded DNA (mechanistic models of DNA gyrase) [Bacteria]
Substrates and products: dATP + negatively supercoiled circular DNA -> dADP + phosphate + relaxed circular DNA [Drosophila melanogaster]; the enzyme can alter the linking number of DNA only in steps of two [Drosophila melanogaster, eukaryota]; ATP hydrolysis [Bacteria, Xenopus laevis]; the following reactions are catalyzed in an ATP-dependent fashion: relaxation of superhelical turns, catenation, decatenation, unknotting of circular duplex DNA [Drosophila melanogaster, Bacteria]; ATP-dependent generation of negative supercoils [Bacteria]; network of DNA rings + ATP + H2O -> monomeric DNA circles + ADP + phosphate (decatenation) [Drosophila melanogaster, Bacteria, eukaryota, Bacillus subtilis, Escherichia coli, Homo sapiens, Rattus norvegicus, Bos taurus, Pseudomonas aeruginosa, Xenopus laevis, Micrococcus luteus, Tequatrovirus T4]; supercoiled DNA + ATP + H2O -> catenated DNA networks + ADP + phosphate (catenation) [Drosophila melanogaster, Bacteria, eukaryota, Bacillus subtilis, Escherichia coli, Homo sapiens, Rattus norvegicus, Bos taurus, Pseudomonas aeruginosa, Xenopus laevis, Micrococcus luteus, Tequatrovirus T4]; supercoiled DNA + ATP + H2O -> relaxed DNA + ADP + phosphate (relaxation) [Drosophila melanogaster, Bacteria, eukaryota, Bacillus subtilis, Escherichia coli, Homo sapiens, Rattus norvegicus, Bos taurus, Pseudomonas aeruginosa, Xenopus laevis, Micrococcus luteus, Tequatrovirus T4]; supercoiled DNA + ATP + H2O -> relaxed DNA + ADP + phosphate (relaxation in absence of ATP) [Bacteria]; supercoiled DNA + ATP + H2O -> relaxed DNA + ADP + phosphate (ATP-dependent relaxation of negative and positive supercoils) [eukaryota]; supercoiled DNA + ATP + H2O -> relaxed DNA + ADP + phosphate (positive supercoils are relaxed in presence of beta,gamma-imido ATP) [Bacteria]
Activators (+): histone H1 (promotes DNA network formation) [eukaryota]; HMG17 protein (promotes DNA network formation) [eukaryota]; modification by poly(ADP)ribosylation [eukaryota, Bos taurus]
Inhibitors (-): 4'-(9-acridinylamino)methansulfon-m-anisidide [eukaryota]; Anticancer drug VM26 [eukaryota]; Anticancer drug VP16-213 [eukaryota]; coumermycin (coumermycin A1) [Bacillus subtilis, Escherichia coli, Micrococcus luteus]; coumermycin (concentration required to observe inhibition with the eukaryotic enzyme is much higher than those needed to inhibit bacterial gyrase) [Bacteria]; coumermycin (concentration required to observe inhibition with the eukaryotic enzyme is much higher than those needed to inhibit bacterial gyrase; coumermycin A1) [eukaryota]; ellipticines [eukaryota, Homo sapiens]; Nalidixic acid [Bacillus subtilis, Escherichia coli, Micrococcus luteus]; Nalidixic acid (concentration required to observe inhibition with the eukaryotic enzyme is much higher than that needed to inhibit bacterial gyrase) [Bacteria, eukaryota]; novobiocin (concentration required to observe inhibition with the eukaryotic enzyme is much higher than that needed to inhibit bacterial gyrase) [Bacteria, eukaryota]; novobiocin [Escherichia coli, Rattus norvegicus]; Oxolinic acid [Bacillus subtilis, Escherichia coli, Micrococcus luteus, Tequatrovirus T4]; Oxolinic acid (concentration required to observe inhibition with the eukaryotic enzyme is much higher than that needed to inhibit bacterial gyrase) [Bacteria, eukaryota]; single-stranded DNA (strong inhibition of relaxation) [eukaryota]
KM: 0.28 mM for ATP [Drosophila melanogaster]; 0.63 mM for dATP [Drosophila melanogaster]
Localisation: nucleus [Drosophila melanogaster, eukaryota, Homo sapiens, Rattus norvegicus, Bos taurus, Xenopus laevis]
Source tissue: HeLa cell [Homo sapiens]; liver [Rattus norvegicus]; oocyte [Xenopus laevis]; thymus [Bos taurus]
Subunits: dimer [eukaryota, Bos taurus]; dimer (2 * 166000-175000) [Drosophila melanogaster]; tetramer [Bacteria, Bacillus subtilis, Pseudomonas aeruginosa]; tetramer (2 * 95000, gyrA subunit, + 2 * 105000, gyrB subunit) [Escherichia coli]; tetramer (2 * 95000 + 2 * 115000) [Micrococcus luteus]
Molecular weight: 95000 Da (2 * 95000, gyrA subunit, + 2 * 105000, gyrB subunit) [Escherichia coli]; 95000 Da (2 * 95000 + 2 * 115000) [Micrococcus luteus]; 105000 Da (2 * 95000, gyrA subunit, + 2 * 105000, gyrB subunit) [Escherichia coli]; 115000 Da (2 * 95000 + 2 * 115000) [Micrococcus luteus]; 400000 Da [Escherichia coli]

Sutcliffe, J.A.; Gootz, T.D.; Barrett, J.F. Biochemical characteristics and physiological significance of major DNA topoisomerases (1989), Antimicrob. Agents Chemother., 33, 2027-2033.
Organisms: Bacillus subtilis, Bacteria, Citrobacter freundii, Drosophila melanogaster, Escherichia coli, eukaryota, Micrococcus luteus, Pseudomonas aeruginosa, Staphylococcus aureus, Streptomyces niveus
Natural substrates and products: topoisomerase I works in concert with topoisomerase II to modulate the level of DNA supercoiling [eukaryota]; involvement in the initiation of DNA replication [Bacteria]
Substrates and products: the only topoisomerase that can introduce negative supercoils in DNA [Bacteria]; in contrast to DNA gyrase, eucaryotic type II topoisomerase interacts preferentially with negatively supercoiled DNA over relaxed DNA [Bacteria, eukaryota]; dATP is a poor substitute for ATP [Bacteria]; network of DNA rings + ATP + H2O -> monomeric DNA circles + ADP + phosphate (decatenation) [Drosophila melanogaster, Bacteria, Staphylococcus aureus, eukaryota, Bacillus subtilis, Escherichia coli, Pseudomonas aeruginosa, Micrococcus luteus, Citrobacter freundii, Streptomyces niveus]; supercoiled DNA + ATP + H2O -> catenated DNA networks + ADP + phosphate (catenation) [Drosophila melanogaster, Bacteria, Staphylococcus aureus, eukaryota, Bacillus subtilis, Escherichia coli, Pseudomonas aeruginosa, Micrococcus luteus, Citrobacter freundii, Streptomyces niveus]; supercoiled DNA + ATP + H2O -> relaxed DNA + ADP + phosphate (relaxation) [Drosophila melanogaster, Bacteria, Staphylococcus aureus, eukaryota, Bacillus subtilis, Escherichia coli, Pseudomonas aeruginosa, Micrococcus luteus, Citrobacter freundii, Streptomyces niveus]; supercoiled DNA + ATP + H2O -> relaxed DNA + ADP + phosphate (relaxation of negatively or positively supercoiled DNA) [Bacteria, eukaryota, Escherichia coli]; supercoiled DNA + ATP + H2O -> relaxed DNA + ADP + phosphate (under optimal conditions relaxation of negatively supercoiled DNA occurs in a highly processive manner) [eukaryota]
Metals and ions: Mg2+ (a divalent cation, preferentially Mg2+ is required for all reactions) [Bacteria]
Inhibitors (-): Ciprofloxacin [Bacteria]; antibacterial agents of the novobiocin-coumermycin family inhibit [Bacteria]; Nalidixic acid [Bacillus subtilis, Bacteria, Escherichia coli, eukaryota, Micrococcus luteus]; Norfloxacin [Bacteria]
Localisation: nucleus [Drosophila melanogaster]; nucleus (integral part of the nuclear matrix and mitotic chromosome scaffolds) [eukaryota]
Subunits: tetramer (2 * A + 2 * B) [Bacteria, Staphylococcus aureus, Bacillus subtilis, Escherichia coli, Pseudomonas aeruginosa, Micrococcus luteus, Citrobacter freundii, Streptomyces niveus]; tetramer (2 * 97000, A, + 2 * 89835, B) [Escherichia coli]
Molecular weight: 89835 Da (2 * 97000, A, + 2 * 89835, B) [Escherichia coli]; 97000 Da (2 * 97000, A, + 2 * 89835, B) [Escherichia coli]

Knudsen, B.R.; Straub, T.; Boege, F. Separation and functional analysis of eukaryotic DNA topoisomerases by chromatography and electrophoresis (1996), J. Chromatogr., 684, 307-321.
Organisms: Bacteria, eukaryota, Mammalia
Natural substrates and products: controls DNA topology by cleaving and rejoining DNA strands and passing other DNA strands through transient gaps. Plays a crucial function in the regulation of the physiological function of the genome [eukaryota]
Substrates and products: network of DNA rings + ATP + H2O -> monomeric DNA circles + ADP + phosphate (decatenation) [Mammalia, Bacteria, eukaryota]; supercoiled DNA + ATP + H2O -> catenated DNA networks + ADP + phosphate (catenation) [Mammalia, Bacteria, eukaryota]; supercoiled DNA + ATP + H2O -> relaxed DNA + ADP + phosphate (relaxation) [Mammalia, Bacteria, eukaryota]
Source tissue: expression of topoisomerase II is proliferation-dependent and alters during the cell cycle [eukaryota]
Subunits: dimer (dimer of identical subunits) [eukaryota]
Purification: general purification strategy [eukaryota]
Application: pharmacology (important cellular target in the treatment of human cancers) [eukaryota]

Nabiev, I.; Chourpa, I.; Riou, J.F.; Nguyen, C.H.; Lavelle, F.; Manfait, M. Molecular interactions of DNA-topoisomerase I and II inhibitor with DNA and topoisomerases and in ternary complexes: binding modes and biological effects for intoplicine derivatives (1994), Biochemistry, 33, 9013-9023.
Organisms: Bos taurus
Substrates and products: network of DNA rings + ATP + H2O -> monomeric DNA circles + ADP + phosphate (decatenation); supercoiled DNA + ATP + H2O -> catenated DNA networks + ADP + phosphate (catenation); supercoiled DNA + ATP + H2O -> relaxed DNA + ADP + phosphate (relaxation)
Inhibitors (-): intoplicine (molecular interactions of the inhibitor with DNA and topoisomerase II in ternary complexes. Binding modes and biological effects of Intoplicine derivatives)
Source tissue: thymus

Chiatante, D.; Bryant, J.A.; Fitchett, P. DNA topoisomerase in nuclei purified from root meristem of Pisum sativum (1991), J. Exp. Bot., 42, 813-820.
Organisms: Pisum sativum
Substrates and products: network of DNA rings + ATP + H2O -> monomeric DNA circles + ADP + phosphate (decatenation); supercoiled DNA + ATP + H2O -> catenated DNA networks + ADP + phosphate (catenation); supercoiled DNA + ATP + H2O -> relaxed DNA + ADP + phosphate (relaxation)
Localisation: nucleus
Source tissue: root (meristem)

Goto, T.; Wang, J.C. Yeast DNA topoisomerase II (1982), J. Biol. Chem., 257, 5866-5872.
Organisms: Saccharomyces cerevisiae
Substrates and products: does not catalyze DNA supercoiling; network of DNA rings + ATP + H2O -> monomeric DNA circles + ADP + phosphate (decatenation); network of DNA rings + ATP + H2O -> monomeric DNA circles + ADP + phosphate (in absence of an DNA-binding protein: decatenation and unknotting of the DNA rings); supercoiled DNA + ATP + H2O -> catenated DNA networks + ADP + phosphate (catenation; product: network of DNA rings that are topologically interlocked); supercoiled DNA + ATP + H2O -> catenated DNA networks + ADP + phosphate (in presence of a yeast DNA-binding protein; product: network of DNA rings that are topologically interlocked); supercoiled DNA + ATP + H2O -> catenated DNA networks + ADP + phosphate (covalently closed double-stranded DNA rings; product: network of DNA rings that are topologically interlocked); supercoiled DNA + ATP + H2O -> relaxed DNA + ADP + phosphate (relaxation); supercoiled DNA + ATP + H2O -> relaxed DNA + ADP + phosphate (relaxation of negatively or positively supercoiled DNA)
Metals and ions: K+ (decatenation reaction proceedes efficiently only at concentrations above 150 mM KCl); Mg2+ (required)
Inhibitors (-): coumermycin; no inhibition by nalidixic acid, oxolinic acid or novobiocin

Shelton, E.R.; Osheroff, N.; Brutlag, D.L. DNA topoisomerase II from Drosophila melanogaster. Purification and physical characterization (1983), J. Biol. Chem., 258, 9530-9535.
Organisms: Drosophila melanogaster
Substrates and products: the following reactions are catalyzed in an ATP-dependent fashion: relaxation of superhelical turns, catenation, decatenation, unknotting of circular duplex DNA; network of DNA rings + ATP + H2O -> monomeric DNA circles + ADP + phosphate (decatenation); supercoiled DNA + ATP + H2O -> catenated DNA networks + ADP + phosphate (catenation); supercoiled DNA + ATP + H2O -> catenated DNA networks + ADP + phosphate (catenation in presence of the condensing agent histone H1); supercoiled DNA + ATP + H2O -> relaxed DNA + ADP + phosphate (relaxation)
Localisation: nucleus
Source tissue: embryo
Subunits: dimer (2 * 166000, SDS-PAGE)
Molecular weight: 166000 Da (2 * 166000, SDS-PAGE); 261000 Da (gel filtration, glycerol density gradient centrifugation)
Storage: 4°C, stable for at least one year

Kreuzer, K.N.; Jongeneel, C.V. Escherichia coli phage T4 topoisomerase (1983), Methods Enzymol., 100, 144-160.
Organisms: Tequatrovirus T4
Substrates and products: enzyme also cleaves single-stranded DNA in a site-specific fashion, but this cleavage is mechanistically distinct from the double-strand DNA cleavage; cannot supercoil various E. coli plasmid DNAs in vitro; network of DNA rings + ATP + H2O -> monomeric DNA circles + ADP + phosphate (decatenation); supercoiled DNA + ATP + H2O -> catenated DNA networks + ADP + phosphate (catenation); supercoiled DNA + ATP + H2O -> relaxed DNA + ADP + phosphate (relaxation; product: ADP is cleaved to ADP and phosphate); supercoiled DNA + ATP + H2O -> relaxed DNA + ADP + phosphate (relaxation of negatively or positively supercoiled DNA; product: ADP is cleaved to ADP and phosphate); supercoiled DNA + ATP + H2O -> relaxed DNA + ADP + phosphate (pBR322 plasmid DNA; product: ADP is cleaved to ADP and phosphate)
Metals and ions: K+ (required); Mg2+ (required)
KM: Km for double-stranded DNA is 0.0015 mg/ml, 0.0045 mM nucleotides
Localisation: membrane (the products of gene 39, MW 57000, and gene 52, MW 48000, are tightly membrane-associated)
Source tissue: E. coli, bacteriophage T4-infected
Subunits: hexamer (2 * 18000, gene 60 protein, + 2 * 48000, gene 52 protein, + 2 * 57000, gene 39 protein, SDS-PAGE)
Molecular weight: 18000 Da (2 * 18000, gene 60 protein, + 2 * 48000, gene 52 protein, + 2 * 57000, gene 39 protein, SDS-PAGE); 48000 Da (2 * 18000, gene 60 protein, + 2 * 48000, gene 52 protein, + 2 * 57000, gene 39 protein, SDS-PAGE); 57000 Da (2 * 18000, gene 60 protein, + 2 * 48000, gene 52 protein, + 2 * 57000, gene 39 protein, SDS-PAGE)

Hsieh, T.S. Purification and properties of type II DNA topoisomerase from embryos of Drosophila melanogaster (1983), Methods Enzymol., 100, 161-170.
Organisms: Drosophila melanogaster
Substrates and products: the enzyme can alter the linking number of DNA only in steps of two; at high concentrations the enzyme can knot circular duplex DNA molecules; network of DNA rings + ATP + H2O -> monomeric DNA circles + ADP + phosphate (decatenation); supercoiled DNA + ATP + H2O -> catenated DNA networks + ADP + phosphate (catenation); supercoiled DNA + ATP + H2O -> relaxed DNA + ADP + phosphate (relaxation)
Source tissue: embryo

Halligan, B.D.; Edwards, K.A.; Liu, L.F. Purification and characterization of a type II DNA topoisomerase from bovine calf thymus (1985), J. Biol. Chem., 260, 2475-2482.
Organisms: Bos taurus
Substrates and products: unknotts P4 DNA in an ATP-dependent manner; DNA stimulated ATPase activity; network of DNA rings + ATP + H2O -> monomeric DNA circles + ADP + phosphate (decatenation); supercoiled DNA + ATP + H2O -> catenated DNA networks + ADP + phosphate (catenation); supercoiled DNA + ATP + H2O -> relaxed DNA + ADP + phosphate (relaxation)
KM: 0.2 mM for ATP (ATPase reaction); 0.4 mM for ATP (in presence of supercoiled plasmid DNA)
Source tissue: thymus
Subunits: dimer (1 * 125000 + 1 * 140000, SDS-PAGE)
Molecular weight: 125000 Da (1 * 125000 + 1 * 140000, SDS-PAGE); 140000 Da (1 * 125000 + 1 * 140000, SDS-PAGE); 277000 Da (gel filtration)
Purification: large scale

Schomburg, U.; Grosse, F. Purification and characterization of DNA topoisomerase II from calf thymus associated with polypeptides of 175 and 150 kDA (1986), Eur. J. Biochem., 160, 451-457.
Organisms: Bos taurus
Substrates and products: dATP + negatively supercoiled circular DNA -> dADP + phosphate + relaxed circular DNA; network of DNA rings + ATP + H2O -> monomeric DNA circles + ADP + phosphate (decatenation); supercoiled DNA + ATP + H2O -> catenated DNA networks + ADP + phosphate (catenation); supercoiled DNA + ATP + H2O -> catenated DNA networks + ADP + phosphate (in presence of condensing agents like histone H1 or spermidine); supercoiled DNA + ATP + H2O -> relaxed DNA + ADP + phosphate (relaxation); supercoiled DNA + ATP + H2O -> relaxed DNA + ADP + phosphate (relaxation of negatively or positively supercoiled DNA); supercoiled DNA + ATP + H2O -> relaxed DNA + ADP + phosphate (dATP can substitute for ATP)
Metals and ions: Mg2+ (essential cofactor for the reaction at concentrations between 0.5-8 mM, optimal concentration: 4 mM); Mn2+ (can substitute for Mg2+, but only at concentrations between 0.2 and 0.4 mM); NaCl (catenation and relaxation exhibit a salt optimum at 130 mM. At concentrations below 30 mM and above 200 mM the enzyme is inactive)
KM: 0.14 mM for ATP (relaxation reaction); 0.5 mM for dATP (relaxation reaction)
Localisation: nucleus
Source tissue: thymus
Subunits: dimer (1 * 150000 + 1 * 175000, SDS-PAGE)
Molecular weight: 150000 Da (1 * 150000 + 1 * 175000, SDS-PAGE); 175000 Da (1 * 150000 + 1 * 175000, SDS-PAGE); 300000 Da (gel filtration)
pH optimum: 8-9.5
pH range: 7-10 (pH 7: about 55% of maximal activity, pH 10: about 25% of maximal activity, relaxing reaction)
Storage: -20°C, 50% v/v glycerol, stable for at least 12 months

Drake, F.H.; Zimmerman, J.P.; McCabe, F.L.; Bartus, H.F.; Per, S.R.; Sullivan, D.M.; Ross, W.E.; Mattern, M.R.; Johnson, R.K.; Crooke, S.T.; Mirabelli, C.K. Purification of topoisomerase II from amsacrine-resistant P388 leukemia cells (1987), J. Biol. Chem., 262, 16739-16747.
Organisms: Mus musculus
Substrates and products: network of DNA rings + ATP + H2O -> monomeric DNA circles + ADP + phosphate (decatenation); supercoiled DNA + ATP + H2O -> catenated DNA networks + ADP + phosphate (catenation); supercoiled DNA + ATP + H2O -> relaxed DNA + ADP + phosphate (relaxation)
Source tissue: P-388 cell (amsacrine-resistant line and amsacrine sensitive line, 2 distinct enzyme forms: p170 with MW 170000 and p180 with MW 180000)
Purification: 2 distinct enzyme forms: p170, MW 170000 and p180, MW 180000

Akasaka, T.; Kurosaka, S.; Uchida, Y.; Tanaka, M.; Sato, K.; Hayakawa, I. Antibacterial activities and inhibitory effects of sitafloxacin (DU-6859a) and its optical isomers against type II topoisomerases (1998), Antimicrob. Agents Chemother., 42, 1284-1287.
Organisms: Escherichia coli, Homo sapiens
Substrates and products: network of DNA rings + ATP + H2O -> monomeric DNA circles + ADP + phosphate (decatenation) [Escherichia coli, Homo sapiens]; supercoiled DNA + ATP + H2O -> catenated DNA networks + ADP + phosphate (catenation) [Escherichia coli, Homo sapiens]; supercoiled DNA + ATP + H2O -> relaxed DNA + ADP + phosphate (relaxation) [Escherichia coli, Homo sapiens]
Inhibitors (-): Sitafloxacin [Escherichia coli, Homo sapiens]
Source tissue: placenta [Homo sapiens]

Vosberg, H.P. Topoisomerasen und Gyrasehemmer (1986), Fortschr. Antimikrob. Antiplast. Chemother., 5, 761-767.
Organisms: Bacteria, Escherichia coli
Substrates and products: network of DNA rings + ATP + H2O -> monomeric DNA circles + ADP + phosphate (decatenation) [Bacteria, Escherichia coli]; supercoiled DNA + ATP + H2O -> catenated DNA networks + ADP + phosphate (catenation) [Bacteria, Escherichia coli]; supercoiled DNA + ATP + H2O -> relaxed DNA + ADP + phosphate (relaxation) [Bacteria, Escherichia coli]; supercoiled DNA + ATP + H2O -> relaxed DNA + ADP + phosphate (relaxation of negatively or positively supercoiled DNA) [Bacteria, Escherichia coli]
Inhibitors (-): coumermycin [Escherichia coli]; doxorubicin [Escherichia coli]; Nalidixic acid [Bacteria, Escherichia coli]; novobiocin [Bacteria, Escherichia coli]; Oxolinic acid [Bacteria, Escherichia coli]
Molecular weight: 400000 Da [Escherichia coli]

Galande, S.; Muniyappa, K. Purification and functional characterization of type II DNA topoisomerase from rat testis and comparison with topoisomerase II from liver (1996), Biochim. Biophys. Acta, 1308, 58-66.
Organisms: Rattus norvegicus
Substrates and products: network of DNA rings + ATP + H2O -> monomeric DNA circles + ADP + phosphate (decatenation); supercoiled DNA + ATP + H2O -> catenated DNA networks + ADP + phosphate (catenation); supercoiled DNA + ATP + H2O -> relaxed DNA + ADP + phosphate (relaxation); supercoiled DNA + ATP + H2O -> relaxed DNA + ADP + phosphate (ATP-dependent relaxation)
Metals and ions: Mg2+ (required); Mg2+ (optimal decatenation activity at 5-10 mM)
Inhibitors (-): potassium glutamate (1 M, inhibition of relaxation activity)
Source tissue: liver; testis
Subunits: monomer (1 * 150000, testis enzyme, SDS-PAGE); monomer (1 * 160000, liver enzyme, SDS-PAGE)
Molecular weight: 150000 Da (1 * 150000, testis enzyme, SDS-PAGE); 160000 Da (1 * 160000, liver enzyme, SDS-PAGE)
pH range: 6-7.5 (liver enzyme, decatenation activity); 6.5-8.5 (testis enzyme, decatenation activity)
Temperature optimum: 28-40 °C (decatenation activity)
Storage: -70°C, 40% glycerol, stable for about 1 year

Assairi, L. Evolution of the ATP recognition site of DNA topoisomerases II. Design of new inhibitors (1997), Lett. Pept. Sci., 4, 403-406.
Organisms: Bos taurus
Reaction and mechanism: ATP-dependent breakage, passage and rejoining of double-stranded DNA (enzyme is involved in the chromosome segregation that occurs at the end of the DNA replication)
Natural substrates and products: enzyme is required for chromosome segregation
Substrates and products: dATP can substitute for ATP. 8-Azidoadenosine 5'-triphosphate is used less efficiently by the enzyme than ATP; network of DNA rings + ATP + H2O -> monomeric DNA circles + ADP + phosphate (decatenation); supercoiled DNA + ATP + H2O -> catenated DNA networks + ADP + phosphate (catenation); supercoiled DNA + ATP + H2O -> relaxed DNA + ADP + phosphate (relaxation)
Source tissue: thymus

Insaf, S.; Danks, M.K.; Witiak, D.T. Structure-function analysis of DNA topoisomerase II inhibitors (1996), Curr. Med. Chem., 3, 437-466.
Organisms: eukaryota, Mammalia, Saccharomyces cerevisiae, Homo sapiens
Reaction and mechanism: ATP-dependent breakage, passage and rejoining of double-stranded DNA (the catalytic cycle of topoisomerase II consists of 5 distinct steps: DNA binding, the pre-strand passage breakage-religation equilibrium, strand passage, the post-strand passage breakage-religation equilibrium and ATP hydrolysis/enzyme turnover) [eukaryota]
Natural substrates and products: enzyme plays a key role in DNA replication and transcription. Required for chromosome segregation during meiosis and mitosis [eukaryota]; isoenzyme IIalpha is expressed at the highest level during rapid proliferation, isoenzyme IIbeta is expressed maximally in cells that have reached the plateau phase of growth [Homo sapiens]
Substrates and products: no formation of negative supercoils [eukaryota]; network of DNA rings + ATP + H2O -> monomeric DNA circles + ADP + phosphate (decatenation) [Mammalia, eukaryota, Homo sapiens, Saccharomyces cerevisiae]; supercoiled DNA + ATP + H2O -> catenated DNA networks + ADP + phosphate (catenation) [Mammalia, eukaryota, Homo sapiens, Saccharomyces cerevisiae]; supercoiled DNA + ATP + H2O -> relaxed DNA + ADP + phosphate (relaxation) [Mammalia, eukaryota, Homo sapiens, Saccharomyces cerevisiae]; supercoiled DNA + ATP + H2O -> relaxed DNA + ADP + phosphate (ATP-dependent relaxation of negative and positive supercoils) [eukaryota]; supercoiled DNA + ATP + H2O -> relaxed DNA + ADP + phosphate (under optimal conditions the enzyme relaxes all supercoils prior to dissociation of the enzyme from DNA) [eukaryota]
Activators (+): modification by poly(ADP)ribosylation [eukaryota]; casein kinase II and protein kinase C phosphorylate topoisomerase II. Phosphorylation produces a 2-3fold increase in the catalytic activity [eukaryota]
Inhibitors (-): 4'-(9-acridinylamino)methansulfon-m-anisidide (and related quinoline carboxamides) [eukaryota]; Aclarubicin [eukaryota]; actinomycins [Homo sapiens]; Ametantrone [eukaryota]; aurintricarboxylic acid [Homo sapiens, Saccharomyces cerevisiae]; Barminomycin-like anthracyclines [Homo sapiens]; Benzisoquinolinediones [Homo sapiens]; Bisantrene (efficiency in patients with breast cancer and acute leukemia) [Homo sapiens]; Bisdioxopiperazines [eukaryota, Mammalia]; carminamycin [eukaryota]; daunorubicin [eukaryota]; Demethylepipodophyllotoxins [eukaryota]; doxorubicin [Saccharomyces cerevisiae]; ellipticines [eukaryota, Homo sapiens]; fostriecin [eukaryota]; genistein [eukaryota]; idarubicin [eukaryota, Homo sapiens]; isoflavones [eukaryota]; Merbarone [eukaryota]; Merocil [Homo sapiens]; Merodantoin [Homo sapiens]; Mitoxantrone [eukaryota]; antitumor effect of inhibitors [Homo sapiens]; N-Trifluoroacetyldoxorubicin-14 valerate [Homo sapiens]; Pirarubicin [eukaryota, Homo sapiens]; quinolones [eukaryota]
Cloning: isoform IIalpha and isoform IIbeta [Homo sapiens]
Application: pharmacology (antitumor effect of inhibitors) [Homo sapiens]

Enzyme: EC 5.6.2.2: DNA topoisomerase (ATP-hydrolysing).
Gellert 1981, Protein: calf [Bos taurus]
Vosberg 1985, Protein: calf [Bos taurus]
Knudsen 1996, Protein: two structurally related isoforms [Mammalia]
Nabiev 1994, Protein: calf
Halligan 1985, Protein: calf
Schomburg 1986, Protein: calf
Assairi 1997, Protein: calf
Insaf 1996, Protein: 2 isoenzymes: IIalpha and IIbeta [Homo sapiens]